Pathway figure: Enhanced Expression of WD Repeat-Containing Protein 35 via CaMKK/AMPK Activation in Bupivacaine-Treated Neuro2a Cells
Paper: Enhanced Expression of WD Repeat-Containing Protein 35 via CaMKK/AMPK Activation in Bupivacaine-Treated Neuro2a Cells. Lei Huang, et al. PLoS One. 2014;9(5):e98185. PMC4032276, Figure 7
Automatic matches of the figure's words to Homo sapiens gene names (unchecked): PRKAG3, NFKB1, PRKAG2, MAPK14, MAPK11, MAPK13, MAPK12, PRKAB2, PRKAG1, PRKAA1, PRKAA2, MAPK9, WDR35, MAPK8, PRKAB1, MAPK10, MAPK3, CAMKK2, MAPK1

Caption: . Schematic diagram illustrating the proposed signaling pathway involved in bupivacaine-induced WDR35 expression in Neuro2a cells.
